Pathway: menaquinone biosynthesis
Organism: Salmonella paratyphi B (strain ATCC BAA-1250 / SPB7)

Class: Quinol/quinone metabolism

Member: o-succinylbenzoate synthase, gene menC (SPAB_00675), UniProt A9N5A5, EC 4.2.1.113
  (1R,6R)-6-hydroxy-2-succinyl-cyclohexa-2,4-diene-1-carboxylate = 2-succinylbenzoate + H2O [RHEA:10196]
  Cofactors: a divalent metal cation
  Function: Converts 2-succinyl-6-hydroxy-2,4-cyclohexadiene-1-carboxylate (SHCHC) to 2-succinylbenzoate (OSB).
  Evidence for the pathway: by sequence model
Member: 2-succinyl-5-enolpyruvyl-6-hydroxy-3-cyclohexene-1-carboxylate synthase, gene menD (SPAB_00672), UniProt A9N5A2, EC 2.2.1.9
  isochorismate + 2-oxoglutarate + H(+) = 5-enolpyruvoyl-6-hydroxy-2-succinyl-cyclohex-3-ene-1-carboxylate + CO2 [RHEA:25593]
  Cofactors: Mg(2+), Mn(2+), thiamine diphosphate
  Evidence for the pathway: by sequence model
Member: 2-succinyl-6-hydroxy-2,4-cyclohexadiene-1-carboxylate synthase, gene menH (SPAB_00673), UniProt A9N5A3, EC 4.2.99.20
  5-enolpyruvoyl-6-hydroxy-2-succinyl-cyclohex-3-ene-1-carboxylate = (1R,6R)-6-hydroxy-2-succinyl-cyclohexa-2,4-diene-1-carboxylate + pyruvate [RHEA:25597]
  Evidence for the pathway: by sequence model

Sub-pathway: menaquinol from 1,4-dihydroxy-2-naphthoate
Step 2 of 2: Ubiquinone/menaquinone biosynthesis C-methyltransferase UbiE, gene ubiE (SPAB_04926), UniProt A9MY97, EC 2.1.1.163, 2.1.1.201
  a 2-demethylmenaquinol + S-adenosyl-L-methionine = a menaquinol + S-adenosyl-L-homocysteine + H(+) [RHEA:42640]
  a 2-methoxy-6-(all-trans-polyprenyl)benzene-1,4-diol + S-adenosyl-L-methionine = a 5-methoxy-2-methyl-3-(all-trans-polyprenyl)benzene-1,4-diol + S-adenosyl-L-homocysteine + H(+) [RHEA:28286]
  Function: Methyltransferase required for the conversion of demethylmenaquinol (DMKH2) to menaquinol (MKH2) and the conversion of 2-polyprenyl-6-methoxy-1,4-benzoquinol (DDMQH2) to 2-polyprenyl-3-methyl-6-methoxy-1,4-benzoquinol (DMQH2).
  Evidence for the pathway: by sequence model
